# GIPR-RAMP1 complex

Organism: Homo sapiens
Source: CORUM
Cell line: COS-7 cells; HEK293A cells
Purification: bioluminescence resonance energy transfer; immunostaining
Reference: PMID 35256936

Receptor activity-modulating proteins (RAMPs) are accessory molecules that form complexes with specific G protein-coupled receptors (GPCRs) and modulate their functions. RAMPs modulate both G protein dependent and independent signal transduction among the glucagon receptor family members in a receptor-specific manner (PMID: 35256936).

Subunits (2):
- GIPR (gastric inhibitory polypeptide receptor): Gastric inhibitory polypeptide receptor
- RAMP1 (receptor activity modifying protein 1): Receptor activity-modifying protein 1

Functions: G-protein alpha-subunit binding; G protein-coupled receptor signaling pathway; cAMP-mediated signaling; gastric inhibitory peptide signaling pathway; arrestin family protein binding
